GOLGA4: pathway-derived functional interactions
Reactome functional interaction network. Organism: Homo sapiens.

- GOLGA4 is acted on by [activation] RAB43.
- GOLGA4 is functionally linked, without direction, to [same complex, shared input] ARFRP1, ARL1, COG1, COG2, COG3, COG4, COG5, COG6, COG7, COG8, RAB6A, RGP1, RIC1, STX16, STX6, SYS1, VAMP4, VPS51, VPS52, VPS53, VPS54, VTI1A.